Possible functional network of the AR induction pathway in sugarcane
Transcriptome Profiling Provides Molecular Insights into Auxin-Induced Adventitious Root Formation in Sugarcane (Saccharum spp. Interspecific Hybrids) Microshoots. Aomei Li, et al. Plants (Basel). 2020 Aug;9(8):931. PMC7465322, F7

A possible functional network of the AR induction pathway in sugarcane. After supplementation with exogenous IBA and NAA mixture, proteins related to auxin homeostasis and transport facilitated auxin accumulation in sugarcane, which promoted auxin signaling. Enhanced ethylene biosynthesis accompanied changed ethylene signaling. Meanwhile, the cytokinin, brassinosteroid, jasmonic acid, and salicylic acid signals were affected. Auxin signaling plays a positive role in stimulating phenylpropanoid biosynthesis and flavonoid biosynthesis. Flavonoids, which are produced via phenylpropanoid biosynthesis and flavonoid biosynthesis, can affect auxin transportation. The accumulation of flavonoids induced by auxin can promote AR formation. Genes related to cell wall modification are also associated with AR formation through the degradation and loosening of the cell wall, which might be the limiting factor for rooting ability. In addition, the cell cycle plays a key role in cell division and differentiation, and this process is also critical for AR formation. However, the gene that determines cell fate transition remains elusive.

Text mining of the figure suggests these Homo sapiens genes: BAK1, GER, MYC
